EC 2.3.1.58: 2,3-diaminopropionate N-oxalyltransferase (BRENDA)
Synonyms: ODAP synthase, oxalyl-CoA:L-alpha,beta-diaminopropionic acid oxalyltransferase, oxalyldiaminopropionate synthase, oxalyldiaminopropionic synthase, oxalyltransferase, 2,3-diaminopropionate
MetaCyc pathways: N-3-oxalyl-L-2,3-diaminopropanoate biosynthesis

Malathi, K.; Padmanaban, G.; Sarma, P.S. Biosynthesis of beta-N-oxalyl-L-alpha,beta-diaminopropionic acid, the Lathyrus sativus neurotoxin (1970), Phytochemistry, 9, 1603-1610.
Organisms: Lathyrus sativus
Substrates and products: succinyl-CoA and acetyl-CoA are not accepted; oxalyl-CoA + 2,4-diaminobutyric acid -> CoA + N4-oxalyl-2,4-diaminobutyric acid (about 20% of activity with L-2,3-diaminopropionic acid); oxalyl-CoA + L-2,3-diaminopropionic acid -> CoA + N3-oxalyl-L-2,3-diaminopropionic acid; oxalyl-CoA + L-homoserine -> ? (about 12% of activity with L-2,3-diaminopropionic acid)
Activators (+): EDTA (slight activation)
Inhibitors (-): acetone (precipitation with acetone completely inhibits enzyme activity); ethanol (precipitation with ethanol completely inhibits enzyme activity)
KM: 0.3 mM for L-2,3-diaminopropionic acid; 0.45 mM for oxalyl-CoA
Source tissue: seedling
pH optimum: 7.4-8
Temperature optimum: 37 °C (assay at)
Purification: 60fold